Equation: cytidine + phosphate = cytosine + alpha-D-ribose 1-phosphate
Left side:
- cytidine: CHEBI:17562; formula C9H13N3O5, charge 0; SMILES Nc1ccn([C@@H]2O[C@H](CO)[C@@H](O)[C@H]2O)c(=O)n1
- phosphate [hydrogenphosphate]: CHEBI:43474; formula HO4P, charge -2; SMILES O=P([O-])([O-])O
Right side:
- cytosine: CHEBI:16040; formula C4H5N3O, charge 0; SMILES Nc1cc[nH]c(=O)n1
- alpha-D-ribose 1-phosphate [α-D-ribose 1-phosphate(2−)]: CHEBI:57720; formula C5H9O8P, charge -2; SMILES O=P([O-])([O-])O[C@H]1O[C@H](CO)[C@@H](O)[C@H]1O
Reaction SMILES (left to right): NC1=NC(=O)N([C@@H]2O[C@H](CO)[C@@H](O)[C@H]2O)C=C1.O=P([O-])([O-])O>>NC1=NC(=O)NC=C1.O=P([O-])([O-])O[C@H]1O[C@H](CO)[C@@H](O)[C@H]1O
Status: approved, chemically balanced.

Enzymes curated in Swiss-Prot (186 proteins, 184 organisms):
- Escherichia coli (strain K12): ppnP (P0C037; experimental; PMID:27941785)
- Acidovorax ebreus (strain TPSY) (Diaphorobacter sp. (strain TPSY)): ppnP (B9MBJ1; by sequence model)
- Acidovorax sp. (strain JS42): ppnP (A1W9F8; by sequence model)
- Acinetobacter baumannii (strain AB307-0294): ppnP (B7H1G4; by sequence model)
- Acinetobacter baumannii (strain ACICU): ppnP (B2I2L6; by sequence model)
- Acinetobacter baumannii (strain ATCC 17978 / DSM 105126 / CIP 53.77 / LMG 1025 / NCDC KC755 / 5377): ppnP (A3M1J3; by sequence model)
- Acinetobacter baumannii (strain AYE): ppnP (B0VE72; by sequence model)
- Acinetobacter baumannii (strain SDF): ppnP (B0VLV6; by sequence model)
- Acinetobacter baylyi (strain ATCC 33305 / BD413 / ADP1): ppnP (Q6FF51; by sequence model)
- Aeromonas hydrophila subsp. hydrophila (strain ATCC 7966 / DSM 30187 / BCRC 13018 / CCUG 14551 / JCM 1027 / KCTC 2358 / NCIMB 9240 / NCTC 8049): ppnP (A0KK62; by sequence model)
- Aeromonas salmonicida (strain A449): ppnP (A4SMV5; by sequence model)
- Albidiferax ferrireducens (strain ATCC BAA-621 / DSM 15236 / T118) (Rhodoferax ferrireducens): ppnP (Q21UZ9; by sequence model)
- Alcanivorax borkumensis (strain ATCC 700651 / DSM 11573 / NCIMB 13689 / SK2): ppnP (Q0VL74; by sequence model)
- Aliivibrio fischeri (strain ATCC 700601 / ES114) (Vibrio fischeri): ppnP (Q5E022; by sequence model)
- Aliivibrio fischeri (strain MJ11) (Vibrio fischeri): ppnP (B5ETU8; by sequence model)
- Aliivibrio salmonicida (strain LFI1238) (Vibrio salmonicida (strain LFI1238)): ppnP (B6ERS6; by sequence model)
- Anaeromyxobacter sp. (strain Fw109-5): ppnP (A7HG34; by sequence model)
- Aromatoleum aromaticum (strain DSM 19018 / LMG 30748 / EbN1) (Azoarcus sp. (strain EbN1)): ppnP (Q5P0Z5; by sequence model)
- Azoarcus olearius: ppnP (A1K7J6; by sequence model)
- Azotobacter vinelandii (strain DJ / ATCC BAA-1303): ppnP (C1DM65; by sequence model)
- Burkholderia ambifaria (strain ATCC BAA-244 / DSM 16087 / CCUG 44356 / LMG 19182 / AMMD) (Burkholderia cepacia (strain AMMD)): ppnP (Q0B8K0; by sequence model)
- Burkholderia ambifaria (strain MC40-6): ppnP (B1YX25; by sequence model)
- Burkholderia cenocepacia (strain ATCC BAA-245 / DSM 16553 / LMG 16656 / NCTC 13227 / J2315 / CF5610) (Burkholderia cepacia (strain J2315)): ppnP (B4ELA5; by sequence model)
- Burkholderia cenocepacia (strain HI2424): ppnP (A0B0V3; by sequence model)
- Burkholderia lata (strain ATCC 17760 / DSM 23089 / LMG 22485 / NCIMB 9086 / R18194 / 383): ppnP (Q397E7; by sequence model)
- Burkholderia multivorans (strain ATCC 17616 / 249): ppnP (A9AR64; by sequence model)
- Burkholderia orbicola (strain AU 1054): ppnP (Q1BNU0; by sequence model)
- Burkholderia orbicola (strain MC0-3): ppnP (B1K3J6; by sequence model)
- Burkholderia vietnamiensis (strain G4 / LMG 22486) (Burkholderia cepacia (strain R1808)): ppnP (A4JP25; by sequence model)
- Cellvibrio japonicus (strain Ueda107) (Pseudomonas fluorescens subsp. cellulosa): ppnP (B3PHG9; by sequence model)
- Chlorobium chlorochromatii (strain CaD3): ppnP (Q3ATW8; by sequence model)
- Citrifermentans bemidjiense (strain ATCC BAA-1014 / DSM 16622 / JCM 12645 / Bem) (Geobacter bemidjiensis): ppnP (B5E8R2; by sequence model)
- Citrobacter koseri (strain ATCC BAA-895 / CDC 4225-83 / SGSC4696): ppnP (A8AK73; by sequence model)
- Clostridioides difficile (strain 630) (Peptoclostridium difficile): ppnP (Q186L5; by sequence model)
- Clostridium beijerinckii (strain ATCC 51743 / NCIMB 8052) (Clostridium acetobutylicum): ppnP (A6LUD4; by sequence model)
- Colwellia psychrerythraea (strain 34H / ATCC BAA-681) (Vibrio psychroerythus): ppnP (Q47UP5; by sequence model)
- Cronobacter sakazakii (strain ATCC BAA-894) (Enterobacter sakazakii): ppnP (A7MLW9; by sequence model)
- Cupriavidus metallidurans (strain ATCC 43123 / DSM 2839 / NBRC 102507 / CH34) (Ralstonia metallidurans): ppnP (Q1LJA2; by sequence model)
- Cupriavidus necator (strain ATCC 17699 / DSM 428 / KCTC 22496 / NCIMB 10442 / H16 / Stanier 337) (Ralstonia eutropha): ppnP (Q0K784; by sequence model)
- Cupriavidus pinatubonensis (strain JMP 134 / LMG 1197) (Cupriavidus necator (strain JMP 134)): ppnP (Q46XL0; by sequence model)
- Cupriavidus taiwanensis (strain DSM 17343 / BCRC 17206 / CCUG 44338 / CIP 107171 / LMG 19424 / R1) (Ralstonia taiwanensis (strain LMG 19424)): ppnP (B3R6D5; by sequence model)
- Dechloromonas aromatica (strain RCB): ppnP (Q47BM2; by sequence model)
- Delftia acidovorans (strain DSM 14801 / SPH-1): ppnP (A9BM59; by sequence model)
- Ectopseudomonas mendocina (strain ymp) (Pseudomonas mendocina): ppnP (A4XVA3; by sequence model)
- Edwardsiella ictaluri (strain 93-146): ppnP (C5BHN8; by sequence model)
- Enterobacter sp. (strain 638): ppnP (A4W766; by sequence model)
- Erwinia tasmaniensis (strain DSM 17950 / CFBP 7177 / CIP 109463 / NCPPB 4357 / Et1/99): ppnP (B2VIS3; by sequence model)
- Escherichia coli (strain 55989 / EAEC): ppnP (B7L546; by sequence model)
- Escherichia coli (strain ATCC 8739 / DSM 1576 / NBRC 3972 / NCIMB 8545 / WDCM 00012 / Crooks): ppnP (B1J057; by sequence model)
- Escherichia coli (strain K12 / DH10B): ppnP (B1XEY0; by sequence model)
- Escherichia coli (strain K12 / MC4100 / BW2952): ppnP (C4ZTF0; by sequence model)
- Escherichia coli (strain SE11): ppnP (B6HZJ1; by sequence model)
- Escherichia coli (strain SMS-3-5 / SECEC): ppnP (B1LIS5; by sequence model)
- Escherichia coli (strain UTI89 / UPEC): ppnP (Q1RFF2; by sequence model)
- Escherichia coli O127:H6 (strain E2348/69 / EPEC): ppnP (B7UJL5; by sequence model)
- Escherichia coli O139:H28 (strain E24377A / ETEC): ppnP (A7ZIE0; by sequence model)
- Escherichia coli O157:H7: ppnP (P0C039; by sequence model)
- Escherichia coli O157:H7 (strain EC4115 / EHEC): ppnP (B5Z2U3; by sequence model)
- Escherichia coli O17:K52:H18 (strain UMN026 / ExPEC): ppnP (B7N8U3; by sequence model)
- Escherichia coli O1:K1 / APEC: ppnP (A1A863; by sequence model)
- Escherichia coli O45:K1 (strain S88 / ExPEC): ppnP (B7MD50; by sequence model)
- Escherichia coli O6:H1 (strain CFT073 / ATCC 700928 / UPEC): ppnP (P0C038; by sequence model)
- Escherichia coli O6:K15:H31 (strain 536 / UPEC): ppnP (Q0TKP9; by sequence model)
- Escherichia coli O7:K1 (strain IAI39 / ExPEC): ppnP (B7NJB1; by sequence model)
- Escherichia coli O8 (strain IAI1): ppnP (B7M3N0; by sequence model)
- Escherichia coli O81 (strain ED1a): ppnP (B7MPF2; by sequence model)
- Escherichia fergusonii (strain ATCC 35469 / DSM 13698 / CCUG 18766 / IAM 14443 / JCM 21226 / LMG 7866 / NBRC 102419 / NCTC 12128 / CDC 0568-73): ppnP (B7LMJ4; by sequence model)
- Geobacter metallireducens (strain ATCC 53774 / DSM 7210 / GS-15): ppnP (Q39UR5; by sequence model)
- Geobacter sp. (strain M21): ppnP (C6E375; by sequence model)
- Geobacter sulfurreducens (strain ATCC 51573 / DSM 12127 / PCA): ppnP (Q74DI8; by sequence model)
- Geotalea daltonii (strain DSM 22248 / JCM 15807 / FRC-32) (Geobacter daltonii): ppnP (B9M2Y9; by sequence model)
- Geotalea uraniireducens (strain Rf4) (Geobacter uraniireducens): ppnP (A5G3P2; by sequence model)
- Hahella chejuensis (strain KCTC 2396): ppnP (Q2SC73; by sequence model)
- Herminiimonas arsenicoxydans: ppnP (A4G3H0; by sequence model)
- Hydrogenovibrio crunogenus (strain DSM 25203 / XCL-2) (Thiomicrospira crunogena): ppnP (Q31FE7; by sequence model)
- Janthinobacterium sp. (strain Marseille) (Minibacterium massiliensis): ppnP (A6SW89; by sequence model)
- Klebsiella pneumoniae subsp. pneumoniae (strain ATCC 700721 / MGH 78578): ppnP (A6T5B6; by sequence model)
- Klebsiella variicola (strain 342) (Klebsiella pneumoniae): ppnP (B5Y110; by sequence model)
- Laribacter hongkongensis (strain HLHK9): ppnP (C1D7Z6; by sequence model)
- Leptospira borgpetersenii serovar Hardjo-bovis (strain JB197): ppnP (Q04PM6; by sequence model)
- Leptospira borgpetersenii serovar Hardjo-bovis (strain L550): ppnP (Q055P9; by sequence model)
- Leptospira interrogans serogroup Icterohaemorrhagiae serovar Lai (strain 56601): ppnP (Q8F7H3; by sequence model)
- Leptospira interrogans serogroup Icterohaemorrhagiae serovar copenhageni (strain Fiocruz L1-130): ppnP (Q72NZ6; by sequence model)
- Leptothrix cholodnii (strain ATCC 51168 / LMG 8142 / SP-6) (Leptothrix discophora (strain SP-6)): ppnP (B1Y2G9; by sequence model)
- Magnetococcus marinus (strain ATCC BAA-1437 / JCM 17883 / MC-1): ppnP (A0LAN9; by sequence model)
- Marinobacter nauticus (strain ATCC 700491 / DSM 11845 / VT8) (Marinobacter aquaeolei): ppnP (A1U4L8; by sequence model)
- Methylobacillus flagellatus (strain ATCC 51484 / DSM 6875 / VKM B-1610 / KT): ppnP (Q1H0L2; by sequence model)
- Methylococcus capsulatus (strain ATCC 33009 / NCIMB 11132 / Bath): ppnP (Q609M6; by sequence model)
- Nocardia farcinica (strain IFM 10152): ppnP (Q5YZH4; by sequence model)
- Paraburkholderia phytofirmans (strain DSM 17436 / LMG 22146 / PsJN) (Burkholderia phytofirmans): ppnP (B2T9B1; by sequence model)
- Paraburkholderia xenovorans (strain LB400): ppnP (Q13FB9; by sequence model)
- Paracidovorax citrulli (strain AAC00-1) (Acidovorax citrulli): ppnP (A1TNA3; by sequence model)
- Pectobacterium atrosepticum (strain SCRI 1043 / ATCC BAA-672) (Erwinia carotovora subsp. atroseptica): ppnP (Q6D871; by sequence model)
- Pectobacterium carotovorum subsp. carotovorum (strain PC1): ppnP (C6DB05; by sequence model)
- Pelobacter propionicus (strain DSM 2379 / NBRC 103807 / OttBd1): ppnP (A1AUE4; by sequence model)
- Photobacterium profundum (strain SS9): ppnP (Q6LLX8; by sequence model)
- Polaromonas naphthalenivorans (strain CJ2): ppnP (A1VL72; by sequence model)
- Polaromonas sp. (strain JS666 / ATCC BAA-500): ppnP (Q12D54; by sequence model)
- Pseudoalteromonas atlantica (strain T6c / ATCC BAA-1087): ppnP (Q15VL9; by sequence model)
- Pseudoalteromonas translucida (strain TAC 125): ppnP (Q3IDP9; by sequence model)
- Pseudomonas aeruginosa (strain ATCC 15692 / DSM 22644 / CIP 104116 / JCM 14847 / LMG 12228 / 1C / PRS 101 / PAO1): ppnP (Q9I3E3; by sequence model)
- Pseudomonas aeruginosa (strain LESB58): ppnP (B7UVE8; by sequence model)
- Pseudomonas aeruginosa (strain UCBPP-PA14): ppnP (Q02K58; by sequence model)
- Pseudomonas entomophila (strain DSM 28517 / CCUG 61470 / CECT 7985 / L48): ppnP (Q1ICG2; by sequence model)
- Pseudomonas fluorescens (strain ATCC BAA-477 / NRRL B-23932 / Pf-5): ppnP (Q4K8Z0; by sequence model)
- Pseudomonas fluorescens (strain Pf0-1): ppnP (Q3K965; by sequence model)
- Pseudomonas fluorescens (strain SBW25): ppnP (C3K0G3; by sequence model)
- Pseudomonas paraeruginosa (strain DSM 24068 / PA7) (Pseudomonas aeruginosa (strain PA7)): ppnP (A6V7S3; by sequence model)
- Pseudomonas putida (strain ATCC 47054 / DSM 6125 / CFBP 8728 / NCIMB 11950 / KT2440): ppnP (Q88F51; by sequence model)
- Pseudomonas putida (strain ATCC 700007 / DSM 6899 / JCM 31910 / BCRC 17059 / LMG 24140 / F1): ppnP (A5W0W6; by sequence model)
- Pseudomonas putida (strain GB-1): ppnP (B0KPU9; by sequence model)
- Pseudomonas putida (strain W619): ppnP (B1JBX3; by sequence model)
- Pseudomonas savastanoi pv. phaseolicola (strain 1448A / Race 6) (Pseudomonas syringae pv. phaseolicola (strain 1448A / Race 6)): ppnP (Q48KQ0; by sequence model)
- Pseudomonas syringae pv. syringae (strain B728a): ppnP (Q4ZVE4; by sequence model)
- Pseudomonas syringae pv. tomato (strain ATCC BAA-871 / DC3000): ppnP (Q884R6; by sequence model)
- Psychrobacter arcticus (strain DSM 17307 / VKM B-2377 / 273-4): ppnP2 (Q4FTI5; by sequence model); ppnP1 (Q4FVM5; by sequence model)
- Psychrobacter cryohalolentis (strain ATCC BAA-1226 / DSM 17306 / VKM B-2378 / K5): ppnP2 (Q1QCI5; by sequence model); ppnP1 (Q1QEQ5; by sequence model)
- Psychromonas ingrahamii (strain DSM 17664 / CCUG 51855 / 37): ppnP (A1SZG8; by sequence model)
- Ralstonia nicotianae (strain ATCC BAA-1114 / GMI1000) (Ralstonia solanacearum): ppnP (Q8XWC2; by sequence model)
- Ralstonia pickettii (strain 12J): ppnP (B2UBA2; by sequence model)
- Rhodopirellula baltica (strain DSM 10527 / NCIMB 13988 / SH1): ppnP (Q7USA1; by sequence model)
- Saccharophagus degradans (strain 2-40 / ATCC 43961 / DSM 17024): ppnP (Q21KC3; by sequence model)
- Salmonella agona (strain SL483): ppnP (B5EWS3; by sequence model)
- Salmonella arizonae (strain ATCC BAA-731 / CDC346-86 / RSK2980): ppnP (A9MMR9; by sequence model)
- Salmonella choleraesuis (strain SC-B67): ppnP (Q57SH3; by sequence model)
- Salmonella dublin (strain CT_02021853): ppnP (B5FKP6; by sequence model)
- Salmonella enteritidis PT4 (strain P125109): ppnP (B5QTE0; by sequence model)
- Salmonella gallinarum (strain 287/91 / NCTC 13346): ppnP (B5R5Y2; by sequence model)
- Salmonella heidelberg (strain SL476): ppnP (B4T8N0; by sequence model)
- Salmonella newport (strain SL254): ppnP (B4SW31; by sequence model)
- Salmonella paratyphi A (strain AKU_12601): ppnP (B5BDE2; by sequence model)
- Salmonella paratyphi A (strain ATCC 9150 / SARB42): ppnP (Q5PFU0; by sequence model)
- Salmonella paratyphi B (strain ATCC BAA-1250 / SPB7): ppnP (A9MX47; by sequence model)
- Salmonella paratyphi C (strain RKS4594): ppnP (C0Q7R4; by sequence model)
- Salmonella schwarzengrund (strain CVM19633): ppnP (B4TZG4; by sequence model)
- Salmonella typhi: ppnP (Q8Z8Y9; by sequence model)
- Salmonella typhimurium (strain LT2 / SGSC1412 / ATCC 700720): ppnP (Q8ZRE7; by sequence model)
- Serratia proteamaculans (strain 568): ppnP (A8GAJ0; by sequence model)
- Shewanella amazonensis (strain ATCC BAA-1098 / SB2B): ppnP (A1SB70; by sequence model)
- Shewanella baltica (strain OS155 / ATCC BAA-1091): ppnP (A3CZ93; by sequence model)
- Shewanella baltica (strain OS185): ppnP (A6WHZ7; by sequence model)
- Shewanella baltica (strain OS195): ppnP (A9KX59; by sequence model)
- Shewanella baltica (strain OS223): ppnP (B8E465; by sequence model)
- Shewanella denitrificans (strain OS217 / ATCC BAA-1090 / DSM 15013): ppnP (Q12P69; by sequence model)
- Shewanella frigidimarina (strain NCIMB 400): ppnP (Q088X9; by sequence model)
- Shewanella halifaxensis (strain HAW-EB4): ppnP (B0TV29; by sequence model)
- Shewanella oneidensis (strain ATCC 700550 / JCM 31522 / CIP 106686 / LMG 19005 / NCIMB 14063 / MR-1): ppnP (Q8E927; by sequence model)
- Shewanella pealeana (strain ATCC 700345 / ANG-SQ1): ppnP (A8H8U2; by sequence model)
- Shewanella putrefaciens (strain CN-32 / ATCC BAA-453): ppnP (A4Y2C8; by sequence model)
- Shewanella sp. (strain ANA-3): ppnP (A0KRT7; by sequence model)
- Shewanella sp. (strain MR-4): ppnP (Q0HNM4; by sequence model)
- Shewanella sp. (strain MR-7): ppnP (Q0HQ66; by sequence model)
- Shewanella sp. (strain W3-18-1): ppnP (A1REI6; by sequence model)
- Shigella boydii serotype 18 (strain CDC 3083-94 / BS512): ppnP (B2U3Z3; by sequence model)
- Shigella boydii serotype 4 (strain Sb227): ppnP (Q325K7; by sequence model)
- Shigella dysenteriae serotype 1 (strain Sd197): ppnP (Q32JE0; by sequence model)
- Shigella flexneri: ppnP (P0C040; by sequence model)
- Shigella flexneri serotype 5b (strain 8401): ppnP (Q0T7J7; by sequence model)
- Shigella sonnei (strain Ss046): ppnP (Q3Z519; by sequence model)
- Sorangium cellulosum (strain So ce56) (Polyangium cellulosum (strain So ce56)): ppnP (A9FFI1; by sequence model)
- Sulfurimonas denitrificans (strain ATCC 33889 / DSM 1251) (Thiomicrospira denitrificans (strain ATCC 33889 / DSM 1251)): ppnP (Q30NQ5; by sequence model)
- Sulfurovum sp. (strain NBC37-1): ppnP (A6QCX3; by sequence model)
- Syntrophotalea carbinolica (strain DSM 2380 / NBRC 103641 / GraBd1) (Pelobacter carbinolicus): ppnP (Q3A4X0; by sequence model)
- Teredinibacter turnerae (strain ATCC 39867 / T7901): ppnP (C5BHX0; by sequence model)
- Thiobacillus denitrificans (strain ATCC 25259 / T1): ppnP (Q3SHT2; by sequence model)
- Tolumonas auensis (strain DSM 9187 / NBRC 110442 / TA 4): ppnP (C4L823; by sequence model)
- Trichlorobacter lovleyi (strain ATCC BAA-1151 / DSM 17278 / SZ) (Geobacter lovleyi): ppnP (B3E2L0; by sequence model)
- Vibrio atlanticus (strain LGP32) (Vibrio splendidus (strain Mel32)): ppnP (B7VTF8; by sequence model)
- Vibrio campbellii (strain ATCC BAA-1116): ppnP (A7N609; by sequence model)
- Vibrio cholerae serotype O1 (strain ATCC 39315 / El Tor Inaba N16961): ppnP (Q9KKY0; by sequence model)
- Vibrio parahaemolyticus serotype O3:K6 (strain RIMD 2210633): ppnP (Q87K41; by sequence model)
- Vibrio vulnificus (strain CMCP6): ppnP (Q8D4S0; by sequence model)
- Vibrio vulnificus (strain YJ016): ppnP (Q7MGC2; by sequence model)
- Wolinella succinogenes (strain ATCC 29543 / DSM 1740 / CCUG 13145 / JCM 31913 / LMG 7466 / NCTC 11488 / FDC 602W) (Vibrio succinogenes): ppnP (Q7MSS9; by sequence model)
- Yersinia enterocolitica serotype O:8 / biotype 1B (strain NCTC 13174 / 8081): ppnP (A1JNV1; by sequence model)
- Yersinia pestis: ppnP (Q8ZC17; by sequence model)
- Yersinia pestis (strain Pestoides F): ppnP (A4TPJ3; by sequence model)
- Yersinia pestis bv. Antiqua (strain Angola): ppnP (A9R2W2; by sequence model)
- Yersinia pestis bv. Antiqua (strain Antiqua): ppnP (Q1C4F4; by sequence model)
- Yersinia pestis bv. Antiqua (strain Nepal516): ppnP (Q1CLB9; by sequence model)
- Yersinia pseudotuberculosis serotype I (strain IP32953): ppnP (Q66DY1; by sequence model)
- Yersinia pseudotuberculosis serotype IB (strain PB1/+): ppnP (B2K6R0; by sequence model)
- Yersinia pseudotuberculosis serotype O:1b (strain IP 31758): ppnP (A7FLH4; by sequence model)
- Yersinia pseudotuberculosis serotype O:3 (strain YPIII): ppnP (B1JIG6; by sequence model)

Literature: PMID:18600781, PMID:27941785

Enzyme classification: EC 2.4.2.2, pyrimidine-nucleoside phosphorylase
Cross-references: MetaCyc RXN-22505
Rhea entry RHEA:52540.
